Automatic matches of the figure's words to Homo sapiens gene names (unchecked): AMOT, NF2, SIAH2, NLK, SCRIB, CDH1, BMP2, KIRREL1

Caption: Regulation of the Hippo pathway by upstream signals. a Five subgroups of upstream signals including cell polarity, mechanical cues, cell density, soluble factors, and stress signals are responsible for the regulation of Hippo pathway. b–f The detailed upstream signals of Hippo pathway in every subgroup
Paper: The Hippo signalling pathway and its implications in human health and diseases. Minyang Fu, et al. Signal Transduct Target Ther. 2022;7:376. PMC9643504, F3
Pathway figure: Hippo signalling pathway and its implications in human health and diseases
